Functional roles, each with the reactions it catalyses.

GTP cyclohydrolase I (EC 3.5.4.16) type 1
  rxn00299: H2O + GTP => Formate + H+ + 7,8-Dihydroneopterin 3'-triphosphate
  rxn00302: H2O + GTP <=> Formamidopyrimidine nucleoside triphosphate
  rxn03174: 2,5-Diamino-6-(5'-triphosphoryl-3',4'-trihydroxy-2'-oxopentyl)- amino-4-oxopyrimidine => H2O + 7,8-Dihydroneopterin 3'-triphosphate
  rxn03419: H2O + Formamidopyrimidine nucleoside triphosphate <=> Formate + H+ + 2,5-Diaminopyrimidine nucleoside triphosphate
  rxn03421: 2,5-Diaminopyrimidine nucleoside triphosphate <=> 2,5-Diamino-6-(5'-triphosphoryl-3',4'-trihydroxy-2'-oxopentyl)- amino-4-oxopyrimidine
6-pyruvoyl tetrahydrobiopterin synthase (EC 4.2.3.12)
  rxn02986: 7,8-Dihydroneopterin 3'-triphosphate <=> Triphosphate + 6-Pyruvoyltetrahydropterin
Sepiapterin reductase (EC 1.1.1.153)
  rxn01324: NADP + Tetrahydrobiopterin <=> NADPH + H+ + 6-Lactoyl-5,6,7,8-tetrahydropterin
  rxn02985: NADP + 6-Lactoyl-5,6,7,8-tetrahydropterin <=> NADPH + H+ + 6-Pyruvoyltetrahydropterin
Dihydropteridine reductase (EC 1.5.1.34)
  rxn01313: NAD + Tetrahydrobiopterin => NADH + H+ + Dihydrobiopterin
  rxn01314: NADP + Tetrahydrobiopterin => NADPH + H+ + Dihydrobiopterin
Pterin-4-alpha-carbinolamine dehydratase (EC 4.2.1.96)
  rxn03236: 4a-Hydroxytetrahydrobiopterin <=> H2O + Dihydrobiopterin
Phenylalanine-4-hydroxylase (EC 1.14.16.1)
  rxn01315: O2 + L-Phenylalanine + Tetrahydrobiopterin => H2O + L-Tyrosine + Dihydrobiopterin
  rxn04989: O2 + L-Phenylalanine + Tetrahydrobiopterin => L-Tyrosine + 4a-Hydroxytetrahydrobiopterin

Name of this SEED subsystem: Pterin biosynthesis
Class: Cofactors, Vitamins, Prosthetic Groups, Pigments > Folate and pterines